biotin--[methylcrotonoyl-CoA-carboxylase] ligase
Rhea reaction RHEA:24376

Enzyme classification: EC 6.3.4.11, biotin--[methylcrotonoyl-CoA-carboxylase] ligase
Equation: apo-[3-methylcrotonoyl-CoA:carbon-dioxide ligase (ADP-forming)] + biotin + ATP = holo-[3-methylcrotonoyl-CoA:carbon-dioxide ligase (ADP-forming)] + AMP + diphosphate + H(+)
Left side:
- apo-[3-methylcrotonoyl-CoA:carbon-dioxide ligase (ADP-forming)]: GENERIC:10514; reactive part L-lysine residue (CHEBI:29969)
- biotin [biotinate]: CHEBI:57586; formula C10H15N2O3S, charge -1; SMILES O=C([O-])CCCC[C@@H]1SC[C@@H]2NC(=O)N[C@@H]21
- ATP [ATP(4−)]: CHEBI:30616; formula C10H12N5O13P3, charge -4; SMILES Nc1ncnc2c1ncn2[C@@H]1O[C@H](COP(=O)([O-])OP(=O)([O-])OP(=O)([O-])[O-])[C@@H](O)[C@H]1O
Right side:
- holo-[3-methylcrotonoyl-CoA:carbon-dioxide ligase (ADP-forming)]: GENERIC:10515; reactive part N(6)-biotinyl-L-lysine residue (CHEBI:83144)
- AMP [adenosine 5'-monophosphate(2−)]: CHEBI:456215; formula C10H12N5O7P, charge -2; SMILES Nc1ncnc2c1ncn2[C@@H]1O[C@H](COP(=O)([O-])[O-])[C@@H](O)[C@H]1O
- diphosphate [diphosphate(3−)]: CHEBI:33019; formula HO7P2, charge -3; SMILES O=P([O-])([O-])OP(=O)([O-])O
- H(+) [hydron]: CHEBI:15378; formula H, charge 1; SMILES [H+]
Reaction SMILES (left to right): *N[C@@H](CCCC[NH3+])C(*)=O.[H][C@]12CS[C@@H](CCCCC(=O)[O-])[C@@]1([H])NC(=O)N2.NC1=NC=NC2=C1N=CN2[C@@H]1O[C@H](COP(=O)([O-])OP(=O)([O-])OP(=O)([O-])[O-])[C@@H](O)[C@H]1O>>*N[C@@H](CCCCNC(=O)CCCC[C@@H]1SC[C@]2([H])NC(=O)N[C@]12[H])C(*)=O.NC1=NC=NC2=C1N=CN2[C@@H]1O[C@H](COP(=O)([O-])[O-])[C@@H](O)[C@H]1O.O=P([O-])([O-])OP(=O)([O-])O.[H+]
Status: approved, chemically balanced.
Gene Ontology function: GO:0004077 biotin--[biotin carboxyl-carrier protein] ligase activity
Cross-references: MetaCyc 6.3.4.11-RXN; KEGG R04604

Enzymes curated in Swiss-Prot (5 proteins, 5 organisms):
- Arabidopsis thaliana (Mouse-ear cress): HCS1, Biotin--protein ligase 1, chloroplastic (Q9SL92; physiological direction left-to-right; experimental; PMID:18156294, PMID:9874227)
- Homo sapiens (Human): HLCS, Biotin--protein ligase (P50747; physiological direction left-to-right; curator inference; PMID:10590022, PMID:7753853)
- Mus musculus (Mouse): Hlcs, Biotin--protein ligase (Q920N2; physiological direction left-to-right; by similarity)
- Saccharomyces cerevisiae (strain ATCC 204508 / S288c) (Baker's yeast): BPL1, Biotin--protein ligase (P48445)
- Schizosaccharomyces pombe (strain 972 / ATCC 24843) (Fission yeast): bpl1, Biotin--protein ligase (O14353)

Literature: PMID:5867144, PMID:22123817, PMID:10470036
